Candidate Homo sapiens genes, from OCR of the figure and alias matching: MTOR, IRS1, RHEB, PDK1, TSC1, TSC2, PTEN

Caption: Illustrating the mTOR signalling and effect of its inhibitors.
Paper: Exploring the mTOR Signalling Pathway and Its Inhibitory Scope in Cancer. Suhail Ahmad Mir, et al. Pharmaceuticals (Basel). 2023 Jul;16(7):1004. PMC10384750, F6
Pathway figure: Exploring the mTOR Signalling Pathway and Its Inhibitory Scope in Cancer
